Candidate Homo sapiens genes, from OCR of the figure and alias matching: BCR, JAK1, JAK2, JAK3, TYK2, STAT1, STAT5A, STAT6, STAT2, STAT3, STAT4, STAT5B

Caption: Janus kinase (JAK) inhibitors (JAKi) block the activity of cytokines. (A) Greater than 50 cytokines signal via the JAK-signal transducer and activator of transcription proteins (STAT) pathway and rely entirely on the kinase activity of JAK proteins to transmit their signals. JAK inhibitors block the activity of activated JAK proteins downstream of cytokine receptor signaling and thus prevent downstream activation of STAT proteins. (B) JAK inhibitors are oral medications dosed 1 to 2 times per day. The levels of drug in the plasma fluctuate throughout the day. During peak plasma levels a portion, but not all, of a particular cytokine's activity is inhibited. In practice, in this therapeutic range, pathologically elevated cytokine activity is targeted while normal cytokine function is relatively spared. Throughout the day, the plasma concentration is also frequently subtherapeutic. The specific range varies for individual cytokines and the specificity of the JAK inhibitor. Upon cessation of the drug, the effect dissipates rapidly.
Paper: The use of Janus kinase inhibitors in the time of severe acute respiratory syndrome coronavirus 2 (SARS-CoV-2). Danielle Peterson, et al. J Am Acad Dermatol. 2020 Jun;82(6):e223-e226. PMC7144601, F1
Pathway figure: Janus kinase (JAK) inhibitors (JAKi) block the activity of cytokines
